Pathway figure: Non-Smad TGFB signaling pathway is involved in tissue fibrosis by promoting endothelial-mesenchymal transition (EndoMT)
Paper: Regulation of heterogeneous cancer-associated fibroblasts: the molecular pathology of activated signaling pathways. Go J. Yoshida. J Exp Clin Cancer Res. 2020;39:112. PMC7296768, F4

Caption: A non-Smad TGF-β signaling pathway is involved in tissue fibrosis by promoting endothelial-mesenchymal transition (EndoMT). Following ligand-initiated activation of the Smad-independent TGF-β pathway, GSK-3β is phosphorylated by c-Abl and PKC-δ non-receptor kinases. Phosphorylation of GSK-3β at serine 9 (Ser9) causes its inhibition, which allows Snail1 to enter the nucleus. Nuclear accumulation of Snail1 leads to acquisition of the myofibroblast phenotype characterized by stimulation of α-SMA and type I collagen instead of VE-cadherin. The specific inhibition of c-Abl activity with imatinib allows GSK-3β to phosphorylate Snail1, which targets it for proteasomal degradation, thereby abolishing the acquisition of the myofibroblastic phenotype and the fibrotic response. Rottlerin and imatinib inhibit PKC-δ and c-Abl, respectively, which is why both agents abrogate EndoMT []. Note that ‘p’ indicates phosphorylation. Black arrows indicate induction or promotion, whereas blue arrows indicate inhibition
